Regulon: ModE3 regulon
Organism: Ralstonia eutropha JMP134
Source: RegPrecise 3
Regulator type: Transcription factor
Regulation mode: repressor (activator)
Size: 6 genes in 2 operons
Method: comparative genomics reconstruction; positions are relative to the first gene's start codon
Biological process: Tungsten homeostasis
Effector: Tungsten
Regulator family: ModE
Regulator locus tag: Reut_A0932
Regulog: ModE3 - Ralstonia

Regulated operons:
Operon tupB
  Site: TTATGTTTATCGAAACATAA at -35 (score 5.8)
  tupB (Reut_A0931): Tungstate ABC-type transporter, substrate-binding protein
Operon modE3-H16_A1021-H16_A1022-H16_A1023-H16_A1024
  Site: TTATGTTTCGATAAACATAA at -128 (score 5.8)
  modE3 (Reut_A0932): Molybdate-responsive transcriptional regulator ModE2
  H16_A1021 (Reut_A0933): Putative transmembrane protein
  H16_A1022 (Reut_A0934): Putative ABC-type transporter, permease protein
  H16_A1023 (Reut_A0935): Putative heme-binding protein
  H16_A1024 (Reut_A0936): Conserved hypothetical protein, DUF924
